L-serine(in) + H(+)(in) = L-serine(out) + H(+)(out)
Rhea reaction RHEA:28887

Left side:
- L-serine [L-serine zwitterion] (inside): CHEBI:33384; formula C3H7NO3, charge 0; SMILES [NH3+][C@@H](CO)C(=O)[O-]
- H(+) [hydron] (inside): CHEBI:15378; formula H, charge 1; SMILES [H+]
Right side:
- L-serine [L-serine zwitterion] (outside): CHEBI:33384; formula C3H7NO3, charge 0; SMILES [NH3+][C@@H](CO)C(=O)[O-]
- H(+) [hydron] (outside): CHEBI:15378; formula H, charge 1; SMILES [H+]
Reaction SMILES (left to right): [NH3+][C@@H](CO)C(=O)[O-].[H+]>>[NH3+][C@@H](CO)C(=O)[O-].[H+]
Status: approved, transport across a membrane, chemically balanced.
Cross-references: EcoCyc TRANS-RXN-71; MetaCyc TRANS-RXN-71

Enzymes curated in Swiss-Prot (63 proteins, 55 organisms):
- Escherichia coli (strain K12): sdaC, Serine transporter SdaC (P0AAD6; physiological direction right-to-left; experimental; PMID:3129404); tdcC, Threonine/serine transporter TdcC (P0AAD8; physiological direction right-to-left; experimental; PMID:9498571, PMID:2115866); thrP, Threonine/serine transporter ThrP (P27837; physiological direction right-to-left; experimental; PMID:37025642)
- Mus musculus (Mouse): Slc36a2, Proton-coupled amino acid transporter 2 (Q8BHK3; experimental; PMID:11959859); Slc36a1, Proton-coupled amino acid transporter 1 (Q8K4D3; experimental; PMID:11959859)
- Rattus norvegicus (Rat): Slc36a2, Proton-coupled amino acid transporter 2 (Q8K415; experimental; PMID:12727219); Slc36a1, Proton-coupled amino acid transporter 1 (Q924A5; by similarity)
- Arabidopsis thaliana (Mouse-ear cress): CAT6, Cationic amino acid transporter 6 (Q9LZ20; physiological direction right-to-left; curator inference; PMID:17052324)
- Citrobacter koseri (strain ATCC BAA-895 / CDC 4225-83 / SGSC4696): tdcC, Threonine/serine transporter TdcC (A8AQ08; physiological direction right-to-left; by sequence model)
- Edwardsiella piscicida: tdcC, Threonine/serine transporter TdcC (D0ZE09; physiological direction right-to-left; by sequence model)
- Edwardsiella tarda: tdcC, Threonine/serine transporter TdcC (Q4G4A7; physiological direction right-to-left; by sequence model)
- Enterobacter sp. (strain 638): tdcC, Threonine/serine transporter TdcC (A4WEU1; physiological direction right-to-left; by sequence model)
- Escherichia coli (strain 55989 / EAEC): tdcC, Threonine/serine transporter TdcC (B7LH53; physiological direction right-to-left; by sequence model)
- Escherichia coli (strain ATCC 8739 / DSM 1576 / NBRC 3972 / NCIMB 8545 / WDCM 00012 / Crooks): tdcC, Threonine/serine transporter TdcC (B1IRJ9; physiological direction right-to-left; by sequence model)
- Escherichia coli (strain K12 / DH10B): tdcC, Threonine/serine transporter TdcC (B1XGT1; physiological direction right-to-left; by sequence model)
- Escherichia coli (strain K12 / MC4100 / BW2952): tdcC, Threonine/serine transporter TdcC (C4ZR30; physiological direction right-to-left; by sequence model)
- Escherichia coli (strain SE11): tdcC, Threonine/serine transporter TdcC (B6I491; physiological direction right-to-left; by sequence model)
- Escherichia coli (strain SMS-3-5 / SECEC): tdcC, Threonine/serine transporter TdcC (B1LFL8; physiological direction right-to-left; by sequence model)
- Escherichia coli (strain UTI89 / UPEC): tdcC, Threonine/serine transporter TdcC (Q1R6L7; physiological direction right-to-left; by sequence model)
- Escherichia coli O127:H6 (strain E2348/69 / EPEC): tdcC, Threonine/serine transporter TdcC (B7UJ20; physiological direction right-to-left; by sequence model)
- Escherichia coli O139:H28 (strain E24377A / ETEC): tdcC, Threonine/serine transporter TdcC (A7ZS06; physiological direction right-to-left; by sequence model)
- Escherichia coli O157:H7: sdaC, Serine transporter SdaC (P0AAD7; physiological direction right-to-left; by similarity); tdcC, Threonine/serine transporter TdcC (P0AAD9; physiological direction right-to-left; by sequence model)
- Escherichia coli O157:H7 (strain EC4115 / EHEC): tdcC, Threonine/serine transporter TdcC (B5YS06; physiological direction right-to-left; by sequence model)
- Escherichia coli O17:K52:H18 (strain UMN026 / ExPEC): tdcC, Threonine/serine transporter TdcC (B7NDA4; physiological direction right-to-left; by sequence model)
- Escherichia coli O1:K1 / APEC: tdcC, Threonine/serine transporter TdcC (A1AG28; physiological direction right-to-left; by sequence model)
- Escherichia coli O45:K1 (strain S88 / ExPEC): tdcC, Threonine/serine transporter TdcC (B7MB46; physiological direction right-to-left; by sequence model)
- Escherichia coli O6:H1 (strain CFT073 / ATCC 700928 / UPEC): tdcC, Threonine/serine transporter TdcC (Q8FDC3; physiological direction right-to-left; by sequence model)
- Escherichia coli O6:K15:H31 (strain 536 / UPEC): tdcC, Threonine/serine transporter TdcC (Q0TCY8; physiological direction right-to-left; by sequence model)
- Escherichia coli O7:K1 (strain IAI39 / ExPEC): tdcC, Threonine/serine transporter TdcC (B7NJY3; physiological direction right-to-left; by sequence model)
- Escherichia coli O8 (strain IAI1): tdcC, Threonine/serine transporter TdcC (B7M023; physiological direction right-to-left; by sequence model)
- Escherichia coli O81 (strain ED1a): tdcC, Threonine/serine transporter TdcC (B7N0B7; physiological direction right-to-left; by sequence model)
- Escherichia coli O9:H4 (strain HS): tdcC, Threonine/serine transporter TdcC (A8A4S9; physiological direction right-to-left; by sequence model)
- Escherichia fergusonii (strain ATCC 35469 / DSM 13698 / CCUG 18766 / IAM 14443 / JCM 21226 / LMG 7866 / NBRC 102419 / NCTC 12128 / CDC 0568-73): tdcC, Threonine/serine transporter TdcC (B7LQI2; physiological direction right-to-left; by sequence model)
- Haemophilus influenzae (strain ATCC 51907 / DSM 11121 / KW20 / Rd): sdaC, Serine transporter SdaC (P44615; physiological direction right-to-left; by similarity)
- Homo sapiens (Human): SLC36A2, Proton-coupled amino acid transporter 2 (Q495M3; by similarity); SLC36A1, Proton-coupled amino acid transporter 1 (Q7Z2H8; by similarity)
- Klebsiella pneumoniae subsp. pneumoniae (strain ATCC 700721 / MGH 78578): tdcC, Threonine/serine transporter TdcC (A6TAU9; physiological direction right-to-left; by sequence model)
- Klebsiella variicola (strain 342) (Klebsiella pneumoniae): tdcC, Threonine/serine transporter TdcC (B5XVZ7; physiological direction right-to-left; by sequence model)
- Salmonella agona (strain SL483): tdcC, Threonine/serine transporter TdcC (B5F6Q0; physiological direction right-to-left; by sequence model)
- Salmonella arizonae (strain ATCC BAA-731 / CDC346-86 / RSK2980): tdcC, Threonine/serine transporter TdcC (A9MPR1; physiological direction right-to-left; by sequence model)
- Salmonella choleraesuis (strain SC-B67): tdcC, Threonine/serine transporter TdcC (Q57JL7; physiological direction right-to-left; by sequence model)
- Salmonella dublin (strain CT_02021853): tdcC, Threonine/serine transporter TdcC (B5FHX7; physiological direction right-to-left; by sequence model)
- Salmonella enteritidis PT4 (strain P125109): tdcC, Threonine/serine transporter TdcC (B5QZS1; physiological direction right-to-left; by sequence model)
- Salmonella gallinarum (strain 287/91 / NCTC 13346): tdcC, Threonine/serine transporter TdcC (B5REJ9; physiological direction right-to-left; by sequence model)
- Salmonella heidelberg (strain SL476): tdcC, Threonine/serine transporter TdcC (B4TIX1; physiological direction right-to-left; by sequence model)
- Salmonella newport (strain SL254): tdcC, Threonine/serine transporter TdcC (B4T6B2; physiological direction right-to-left; by sequence model)
- Salmonella paratyphi A (strain AKU_12601): tdcC, Threonine/serine transporter TdcC (B5BGF7; physiological direction right-to-left; by sequence model)
- Salmonella paratyphi A (strain ATCC 9150 / SARB42): tdcC, Threonine/serine transporter TdcC (Q5PCA8; physiological direction right-to-left; by sequence model)
- Salmonella paratyphi B (strain ATCC BAA-1250 / SPB7): tdcC, Threonine/serine transporter TdcC (A9N628; physiological direction right-to-left; by sequence model)
- Salmonella paratyphi C (strain RKS4594): tdcC, Threonine/serine transporter TdcC (C0PZ16; physiological direction right-to-left; by sequence model)
- Salmonella schwarzengrund (strain CVM19633): tdcC, Threonine/serine transporter TdcC (B4TVX7; physiological direction right-to-left; by sequence model)
- Salmonella typhi: thrP, Threonine/serine transporter ThrP (P0A190; physiological direction right-to-left; by similarity)
- Salmonella typhimurium (strain LT2 / SGSC1412 / ATCC 700720): thrP, Threonine/serine transporter ThrP (P0A189; physiological direction right-to-left; by similarity); tdcC, Threonine/serine transporter TdcC (Q8ZLW1; physiological direction right-to-left; by sequence model)
- Shigella boydii serotype 18 (strain CDC 3083-94 / BS512): tdcC, Threonine/serine transporter TdcC (B2U0A0; physiological direction right-to-left; by sequence model)
- Shigella boydii serotype 4 (strain Sb227): tdcC, Threonine/serine transporter TdcC (Q31WR5; physiological direction right-to-left; by sequence model)
- Shigella dysenteriae serotype 1 (strain Sd197): tdcC, Threonine/serine transporter TdcC (Q32BK1; physiological direction right-to-left; by sequence model)
- Shigella flexneri: tdcC, Threonine/serine transporter TdcC (Q83Q28; physiological direction right-to-left; by sequence model); sdaC, Serine transporter SdaC (Q83QD0; physiological direction right-to-left; by similarity)
- Shigella flexneri serotype 5b (strain 8401): tdcC, Threonine/serine transporter TdcC (Q0T0F2; physiological direction right-to-left; by sequence model)
- Shigella sonnei (strain Ss046): tdcC, Threonine/serine transporter TdcC (Q3YXB3; physiological direction right-to-left; by sequence model)
- Yersinia enterocolitica serotype O:8 / biotype 1B (strain NCTC 13174 / 8081): tdcC, Threonine/serine transporter TdcC (A1JIM8; physiological direction right-to-left; by sequence model)

Literature: PMID:8567681, PMID:3129404, PMID:9148914, PMID:12148530
